Type: protein
Organism: Homo sapiens

Targets:
[this protein] down-regulates the quantity of TFG by ubiquitination. PMID 24999993
[this protein] destabilizes TFG by ubiquitination. PMID 24999993

Regulator: TRIM68
Identifier: Q6AZZ1
Protein name: E3 ubiquitin-protein ligase TRIM68